Rods & Rings
Organism: Homo sapiens
Source: HPA subcellular, location

Members (19):
- ADCY7, AGPAT1, ART4, GLYCTK, GNB5, HLA-DQB1, IMPDH1, IMPDH2, ISL2, ITGB2, LIN28A, PTAR1, SARAF, SCARB1, SCRIB, STK3, UBE3D, ZNF211, ZNF266